MNXR119101: 1-acylglycerol-3-phosphate O-acyltransferase

Reaction: (9Z)-octadecenoyl-CoA + 1-(9Z-octadecenoyl)-sn-glycero-3-phosphate = CoA + 1,2-di-(9Z-octadecenoyl)-sn-glycero-3-phosphate
Mass and charge balanced.
Compounds:
- (9Z)-octadecenoyl-CoA (MNXM1364155; chebi:57387), C39H64N7O17P3S, charge -4, SMILES CCCCCCCC/C=C\CCCCCCCC(=O)SCCNC(=O)CCNC(=O)[C@H](O)C(C)(C)COP(=O)([O-])OP(=O)([O-])OC[C@H]1O[C@@H](N2C=NC3=C2N=CN=C3N)[C@H](O)[C@@H]1OP(=O)([O-])[O-]
- 1-(9Z-octadecenoyl)-sn-glycero-3-phosphate (MNXM734215; chebi:74544), C21H39O7P, charge -2, SMILES CCCCCCCC/C=C\CCCCCCCC(=O)OC[C@@H](O)COP(=O)([O-])[O-]
- CoA (MNXM727276; chebi:57287), C21H32N7O16P3S, charge -4, SMILES CC(C)(COP(=O)([O-])OP(=O)([O-])OC[C@H]1O[C@@H](N2C=NC3=C2N=CN=C3N)[C@H](O)[C@@H]1OP(=O)([O-])[O-])[C@@H](O)C(=O)NCCC(=O)NCCS
- 1,2-di-(9Z-octadecenoyl)-sn-glycero-3-phosphate (MNXM737147; chebi:74546), C39H71O8P, charge -2, SMILES CCCCCCCC/C=C\CCCCCCCC(=O)OC[C@H](COP(=O)([O-])[O-])OC(=O)CCCCCCC/C=C\CCCCCCCC
EC numbers: 2.3.1.51 (1-acylglycerol-3-phosphate O-acyltransferase)

The same reaction in each source database:
- MetaCyc RXN-15043: oleoyl-CoA + 1-oleoyl-sn-glycerol 3-phosphate => bisoleoyl phosphatidate + coenzyme A
- Rhea 37131: 1-(9Z-octadecenoyl)-sn-glycero-3-phosphate + (9Z)-octadecenoyl-CoA = 1,2-di-(9Z-octadecenoyl)-sn-glycero-3-phosphate + CoA
